Pathway figure: Molecular Basis of Essentiality of Early Critical Steps in the Lipopolysaccharide Biogenesis in Escherichia coli K-12: Requirement of MsbA, Cardiolipin, LpxL, LpxM and GcvB
Paper: Molecular Basis of Essentiality of Early Critical Steps in the Lipopolysaccharide Biogenesis in Escherichia coli K-12: Requirement of MsbA, Cardiolipin, LpxL, LpxM and GcvB. Patrycja Gorzelak, et al. Int J Mol Sci. 2021 May;22(10):5099. PMC8151780, F1

Caption: LPS biosynthetic genes and their structural modifications: (a) Schematic drawing of the waa locus. Orientations of three operons and genes encoding various biosynthetic enzymes are shown. Also shown is co-transcription of RirA sRNA with waaQ. (b) Depiction of the role of various glycosyltransferases and acyltransferases in LPS biosynthesis. The bottom panel 1 highlights inner core alterations that result in the incorporation of a third Kdo and Rha. In panel 2, a shift of Rha attachment to the third Kdo upon the EptB-dependent incorporation of phosphoethanolamine on the second Kdo, when RpoE is induced, is shown. (c) Schematic drawing of the Raetz pathway of biosynthesis of Kdo2-LAhexa. Critical steps that regulate LpxC levels are depicted.
